Caption: Schema of TNF-α signaling pathway that induces apoptosis. TNF-α is capable of inducing apoptosis when NF-κB signaling is blocked (, , ). Upon binding to TNF receptor I, a protein complex, complex I, forms rapidly; this complex activates NF-κB and JNK signaling pathways. Complex I undergoes ligand-dissociated internalization with formation of complex II. Complex II is composed of FADD and procaspase 8 and triggers apoptosis if NF-κB signaling fails to induce expression of antiapoptotic genes. JNK is an important regulator of TNF-α-mediated apoptosis () and is activated via the sequential activation of protein kinases, including two MAP kinase kinases (MKK4 and MKK7) and multiple MAP kinase kinase kinases (MAP3Ks). MKK7 is an essential component of the JNK signaling pathway activated by TNF-α. RACK1 is a scaffold protein that facilitates phosphorylation of MKK7 by upstream MAP3Ks (). It is widely reported that sustained JNK activation mediates TNF-α-induced cell death, although in hepatocytes JNK has both proapoptotic and antiapoptotic aspects (, ). We propose that HBc (red) disrupts interactions between MKK7 and RACK1, rendering cells susceptible to TNF-α-mediated apoptosis.
Paper: Hepatitis B Virus Core Protein Sensitizes Hepatocytes to Tumor Necrosis Factor-Induced Apoptosis by Suppression of the Phosphorylation of Mitogen-Activated Protein Kinase Kinase 7. Baosen Jia, et al. J Virol. 2015 Feb 15;89(4):2041-2051. PMC4338861, FIG 1
Pathway figure: Schema of TNFA signaling pathway that induces apoptosis
